MNXR136196: Teichoic acid (glucose substituted) export

Reaction: Prenol-45n teichoic acid-glucose substituted + Peptidoglycan polymer (n-1 subunits) = all-trans-undecaprenyl phosphate + glycerol teichoic acid (n=45), linked, glucose substituted
Not balanced or not checked.
Compounds:
- Prenol-45n teichoic acid-glucose substituted (MNXM12742; biggM:prenoN_ated)
- Peptidoglycan polymer (n-1 subunits) (MNXM5258; seedM:cpd15666)
- all-trans-undecaprenyl phosphate (MNXM1371451; chebi:57654), C55H89O4P, charge -2, SMILES CC(C)=CCC/C(C)=C/CC/C(C)=C/CC/C(C)=C/CC/C(C)=C/CC/C(C)=C/CC/C(C)=C/CC/C(C)=C/CC/C(C)=C/CC/C(C)=C/CC/C(C)=C/COP(=O)([O-])[O-]
- glycerol teichoic acid (n=45), linked, glucose substituted (MNXM8674; seedM:cpd15669)
EC numbers: 3.6.3.40 (Transferred entry: 7.5.2.4)

The same reaction in each source database:
- ModelSEED rxn10195 (Teichoic acid (glucose substituted) export): Prenol-45n teichoic acid-glucose substituted + Peptidoglycan polymer (n-1 subunits) = H+ + Undecaprenylphosphate + glycerol teichoic acid (n=45), linked, glucose substituted
